dTDP-beta-L-digitoxose biosynthesis (MetaCyc pathway; reactions matched in BKMS-react)

- glucose-1-phosphate thymidylyltransferase (EC 2.7.7.24) [Escherichia coli K-12 rfbA, rffH; Bacillus subtilis subsp. subtilis str. 168 rmlA]; UTP-monosaccharide-1-phosphate uridylyltransferase (EC 2.7.7.64) [Arabidopsis thaliana USP]; UTP-glucose-1-phosphate uridylyltransferase (EC 2.7.7.9) [Homo sapiens UGP2; Mus musculus Ugp2; Saccharomyces cerevisiae S288C UGP1, YHL012W; Escherichia coli K-12 galF, galU; Arabidopsis thaliana GLCNAC1PUT2, UGP1, UGP2, UGP3; Bacillus subtilis subsp. subtilis str. 168 gtaB, yngB, ytdA]: dTTP + alpha-D-glucose 1-phosphate = diphosphate + dTDP-alpha-D-glucose
   note: natural substrates
   ids: KEGG R02328; MetaCyc DTDPGLUCOSEPP-RXN; SABIO-RK 2281,8935; BRENDA BR47871,BS426212
- dTDP-3,4-didehydro-2,6-dideoxy-alpha-D-glucose 3-reductase (EC 1.1.1.384): dTDP-4-dehydro-2,6-dideoxy-alpha-D-glucose + NADP+ = dTDP-3,4-didehydro-2,6-dideoxy-alpha-D-glucose + NADPH + H+
   note: natural substrates
   ids: KEGG R05526; MetaCyc RXN-16262; BRENDA BR51206
- dTDP-4-dehydro-6-deoxy-alpha-D-glucopyranose 2,3-dehydratase (EC 4.2.1.159); no enzyme assigned: dTDP-4-dehydro-6-deoxy-alpha-D-glucopyranose = dTDP-2,6-dideoxy-D-glycero-hex-2-enos-4-ulose + H2O
   note: natural substrates
   ids: KEGG R06428; MetaCyc RXN-12404; BRENDA BR51536
-  (EC 5.1.3): dTDP-4-dehydro-2,6-dideoxy-alpha-D-threo-hexopyranose = dTDP-4-dehydro-2,6-dideoxy-alpha-L-glucose
   note: natural substrates
   ids: MetaCyc RXN-11993
-  (EC 1.1.1): dTDP-beta-L-digitoxose + NADP+ = dTDP-4-dehydro-2,6-dideoxy-alpha-L-glucose + NADPH + H+
   note: natural substrates
   ids: MetaCyc RXN-16566
- dTDP-glucose 4,6-dehydratase (EC 4.2.1.46) [Escherichia coli K-12 rfbB, rffG; Bacillus subtilis subsp. subtilis str. 168 rfbB]; UDP-glucose 4,6-dehydratase (EC 4.2.1.76) [Homo sapiens TGDS; Mus musculus Tgds; Arabidopsis thaliana RHM1, RHM2, RHM3]: dTDP-alpha-D-glucose = dTDP-4-dehydro-6-deoxy-alpha-D-glucose + H2O
   note: natural substrates
   ids: KEGG R06513; MetaCyc DTDPGLUCDEHYDRAT-RXN; SABIO-RK 2648,8948; BRENDA BR425
-  (EC SPONTANEOUS); dTDP-4-dehydro-6-deoxy-alpha-D-glucopyranose 2,3-dehydratase (EC 4.2.1.159): dTDP-2,6-dideoxy-D-glycero-hex-2-enos-4-ulose = dTDP-3,4-didehydro-2,6-dideoxy-alpha-D-glucose
   note: natural substrates
   ids: MetaCyc RXN-12943; BRENDA BR51537
Gene names in square brackets are Swiss-Prot proteins with that EC number.